Vmn1r235 (MGI:MGI:2159636)
GO-CAM causal activity model. Organism: Mus musculus.

Annotated activities:
- Vmn1r235 acts causally upstream of or within response to pheromone [PMID 11802169]
- Vmn1r235 has pheromone binding [PMID 11802169]
- Vmn1r235 has pheromone receptor activity [PMID 11802169]
Other statements:
- Vmn1r235 (located in plasma membrane) [PMID 11802169]